GPI mannosyltransferase 2
KEGG ortholog K07542
Symbol: PIGV
EC: 2.4.1.-

[Reactions catalysed]
- G00146 + Dolichyl phosphate D-mannose <=> G13128 + Dolichyl phosphate (R12350)
- Dolichyl phosphate D-mannose + G00147 <=> Dolichyl phosphate + G00148 (R05921)

[Pathways]
- Glycosylphosphatidylinositol (GPI)-anchor biosynthesis (map00563)
- Metabolic pathways (map01100)

[Modules]
- GPI-anchor biosynthesis, core oligosaccharide (M00065)

[Diseases]
- Hyperphosphatasia with mental retardation syndrome (H01488)
- Inherited glycosylphosphatidylinositol deficiencies (H01489)

[Functional classification]
- KEGG Orthology (KO) > Brite Hierarchies > Protein families: metabolism > Glycosyltransferases
- Glycosyltransferases > GPI-anchor biosynthesis > Core oligosaccharide
- Glycosyltransferase reactions [br08203.html] > Mannosyltransferase reactions

[Genes in model organisms]
- Homo sapiens (human): PIGV
- Mus musculus (house mouse): Pigv
- Drosophila melanogaster (fruit fly): PIG-V
- Caenorhabditis elegans (nematode): pigv-1
- Saccharomyces cerevisiae (budding yeast): GPI18
- Arabidopsis thaliana (thale cress): AT1G11880
- Rattus norvegicus (rat): Pigv
- Danio rerio (zebrafish): pigv
- Schizosaccharomyces pombe (fission yeast): gpi18
- Oryza sativa japonica (Japanese rice): 4352265

[Cross-references]
- GO: 0004376
- CAZy: GT76

[References]
- Kang JY et al. PIG-V involved in transferring the second mannose in glycosylphosphatidylinositol. J Biol Chem 280:9489-97 (2005) doi:10.1074/jbc.M413867200
